Organism: Mus musculus

Receptors in cell-cell communication lists:
- Abca1 (Phospholipid-transporting ATPase ABCA1): listed by CellChatDB v2, CellTalkDB, ConnectomeDB2025, LIANA mouse consensus, NicheNet v1; ApoA signalling; cell-cell contact; inferred from the human pair; predicted; PMID 20064972, 27100352, 12084722, 12511593, 22271762, 30458687
- Ldlr (Low-density lipoprotein receptor): listed by ConnectomeDB2025, LIANA mouse consensus, NicheNet v1, OmniPath ligrecextra; predicted; PMID 16150825
- Lrp2 (Low-density lipoprotein receptor-related protein 2): listed by CellTalkDB, LIANA mouse consensus, NicheNet v1; predicted; PMID 10766831
- Cubn (Cubilin): listed by ConnectomeDB2025, NicheNet v1; inferred from the human pair; predicted; PMID 10371504
- Lrp1 (Prolow-density lipoprotein receptor-related protein 1): listed by LIANA mouse consensus, NicheNet v1; predicted
- Scarb1 (Scavenger receptor class B member 1): listed by ConnectomeDB2025, NicheNet v1; inferred from the human pair; predicted; PMID 38479648
- A0A0R4J0I9: listed by OmniPath ligrecextra; PMID 32196115
- Abca7 (ATP-binding cassette sub-family A member 7): listed by NicheNet v1; predicted
- Amn+Cubn: listed by CellChatDB v2; ApoA signalling; cell-cell contact
- Atp5b: listed by NicheNet v1; predicted
- Cd36 (Platelet glycoprotein 4): listed by NicheNet v1; predicted
- Clca2 (Calcium-activated chloride channel regulator 2): listed by NicheNet v1; predicted
- Derl1 (Derlin-1): listed by NicheNet v1; predicted
- Gpc4 (Glypican-4): listed by NicheNet v1; predicted
- Gpc6 (Glypican-6): listed by NicheNet v1; predicted
- Il7r (Interleukin-7 receptor subunit alpha): listed by NicheNet v1; predicted
- Krt1 (Keratin, type II cytoskeletal 1): listed by NicheNet v1; predicted
- Lrp8 (Low-density lipoprotein receptor-related protein 8): listed by NicheNet v1; predicted
- Msr1 (Macrophage scavenger receptor types I and II): listed by NicheNet v1; predicted
- Olfr187: listed by NicheNet v1; predicted
- Olfr410: listed by NicheNet v1; predicted
- Olfr720: listed by NicheNet v1; predicted
- Olfr926: listed by NicheNet v1; predicted
- Pcdh1: listed by NicheNet v1; predicted
- Pigr (Polymeric immunoglobulin receptor): listed by NicheNet v1; predicted
- Ryr1 (Ryanodine receptor 1): listed by NicheNet v1; predicted
- Ryr2 (Ryanodine receptor 2): listed by NicheNet v1; predicted
- Sdc4 (Syndecan-4): listed by NicheNet v1; predicted
- Trem2 (Triggering receptor expressed on myeloid cells 2): listed by ConnectomeDB2025; inferred from the human pair; PMID 27477018
- Trem2+Tyrobp: listed by CellChatDB v2; ApoA signalling; cell-cell contact; PMID 27477018

Ligand: Apoa1
Protein name: Apolipoprotein A-I